Guanfacine
Homo sapiens, Comparative Toxicogenomics Database, MeSH D016316

Guanfacine results in increased expression of protein:
- GH1 (PMID 6150000)

Guanfacine results in decreased activity of protein:
- REN (PMID 1305723)

Interactions in context:
- Guanfacine inhibits the reaction [SLC22A2 protein results in increased uptake of 4-(4-dimethylaminostyryl)-1-methylpyridinium] (PMID 21599003)
- Guanfacine inhibits the reaction [SLC47A1 protein results in increased uptake of 1-Methyl-4-phenylpyridinium] (PMID 22419765)
- Guanfacine inhibits the reaction [SLC47A2 protein results in increased uptake of 1-Methyl-4-phenylpyridinium] (PMID 22419765)

Effects on cell and tissue processes:
- Guanfacine results in decreased regulation of blood pressure, in Cardiovascular System (PMID 2884813, 3281788, 3555578)
- Guanfacine results in increased regulation of blood pressure, in Cardiovascular System (PMID 7042594)
- Guanfacine results in decreased regulation of heart rate, in Cardiovascular System (PMID 2884813, 3555578, 7042594)
